Category: Lower Extremity Deformities, Congenital
Organism: Homo sapiens
Source: DisGeNet, disease

Members (2):
1. HOXD10, PCSK5